HEMK2 (N-6 adenine-specific DNA methyltransferase 1 (putative))
Signalling relations curated in SPIKE. Organism: Homo sapiens.

- Interacts with: TRMT112 [PMID 18539146]; CFL1 (IP) [PMID 16713569]